Organism: Salmonella gallinarum (strain 287/91 / NCTC 13346)

Sub-pathway: UMP from uracil
Step 1 of 1: Uracil phosphoribosyltransferase, gene upp (SG2530), UniProt B5RCX0, EC 2.4.2.9
  UMP + diphosphate = 5-phospho-alpha-D-ribose 1-diphosphate + uracil [RHEA:13017]
  Cofactors: Mg(2+)
  Regulation: Allosterically activated by GTP.
  Evidence for the pathway: by sequence model

Sub-pathway: UMP from uridine
Step 1 of 1: Uridine kinase, gene udk (SG2154), UniProt B5RBW3, EC 2.7.1.48
  uridine + ATP = UMP + ADP + H(+) [RHEA:16825]
  cytidine + ATP = CMP + ADP + H(+) [RHEA:24674]
  Location: Cytoplasm
  Evidence for the pathway: by sequence model

Pathway: UMP biosynthesis via salvage pathway (pyrimidine metabolism) in Salmonella gallinarum (strain 287/91 / NCTC 13346).
